OR4K17 (olfactory receptor, family 4, subfamily K, member 17)
Signalling relations curated in SPIKE. Organism: Homo sapiens.

Member of: Olfactory receptors-F4 (family)